Organism: Erwinia carotovora subsp. atroseptica SCRI1043
Source: RegPrecise 3
Regulator type: Transcription factor
Regulation mode: repressor
Size: 5 genes in 5 operons
Method: comparative genomics reconstruction; positions are relative to the first gene's start codon

Regulated operons:
Operon gntU
  Site: ACATGTTACCCGTATCATAT at -100 (score 5.5)
  gntU (ECA4158): Low-affinity gluconate transporter
Operon gntK
  Site: ATATGATACGGGTAACATGT at -77 (score 5.3)
  gntK (ECA4159): Thermoresistant gluconokinase (EC 2.7.1.12)
Operon gntK
  Sites: ACTTGTTACCGGTATCATGA at -91 (score 5.4); TCATGATACCGGTAACGTGA at -77 (score 5.1)
  gntK (ECA1839): Thermoresistant gluconokinase (EC 2.7.1.12)
Operon gntT
  Sites: TCACGTTACCGGTATCATGA at -239 (score 5.5); TCATGATACCGGTAACAAGT at -225 (score 5.6)
  gntT (ECA1840): High-affinity H+/gluconate symporter
Operon edd
  Site: CATTGTTACCGGTATCATTT at -359 (score 5.9)
  edd (ECA1836): 6-phosphogluconate dehydratase (EC 4.2.1.12)

Regulon: GntR regulon
Biological process: Gluconate utilization
Effector: Gluconate
Regulator family: LacI
Regulator locus tag: ECA4160, ECA1838
Regulog: GntR - Enterobacteriales
